KLHL7 (Homo sapiens): relations recorded in Comparative Toxicogenomics Database
Gene-to-gene relations here were derived automatically, often by joining two papers through a shared chemical. They need not mean that one gene acts on the other.

KLHL7 has its expression controlled by NOG [PMID 27188386].
KLHL7 is affected by 2-methylcholine [PMID 21179406]; 5-aza-2'-deoxycytidine [PMID 23300844]; N(alpha)-methyl-L-tryptophan [PMID 31054353]; Resveratrol [PMID 23557933]; all-trans-retinoic acid [PMID 21934132]; cadmium sulfate [PMID 18654764]; cisplatin [PMID 23300844, 27392435, 27594783]; cobalt dichloride [PMID 18654764, 19376846]; copper(II) sulfate [PMID 19549813]; cyclosporin A [PMID 25562108, 27989131]; disodium selenite [PMID 18175754]; dorsomorphin [PMID 27188386]; doxorubicin [PMID 29803840]; entinostat [PMID 27188386]; ethyl methanesulfonate [PMID 23649840]; hydrogen peroxide [PMID 18951874, 21179406]; lead(II) chloride [PMID 18654764]; methyl methanesulfonate [PMID 23649840]; methylmercury chloride [PMID 28001369]; quercetin [PMID 19207037]; theophylline [PMID 18951874]; trichostatin A [PMID 26272509, 27188386]; valproic acid [PMID 23179753, 25979313, 27188386, 29154799].